RNA28SN5 (RNA, 28S ribosomal 1)
Signalling relations curated in SPIKE. Organism: Homo sapiens.

- Member of: rDNA (family)